SSA2 (SGD:S000003947)
Organism: Saccharomyces cerevisiae S288C
Type: Gene Ontology causal activity model

Annotated activities:
- SSA2 has ATP binding [direct assay: PMID 10893257]
- SSA2 has ATP hydrolysis activity [sequence similarity: PMID 8151709]
- SSA2 acts in SRP-dependent cotranslational protein targeting to membrane, translocation [mutant phenotype: PMID 8754838]
- SSA2 acts in protein folding [direct assay: PMID 7867784]
- SSA2 acts in proteasome-mediated ubiquitin-dependent protein catabolic process [genetic interaction: PMID 27178214]
- SSA2 acts in tRNA import into nucleus (part of cellular response to starvation) [mutant phenotype: PMID 25853343]
- SSA2 has obsolete unfolded protein binding [genetic interaction: PMID 9789005]
- SSA2 has tRNA binding [direct assay: PMID 25853343]
Other statements:
- SSA2 (active in extracellular vesicle (existence starts and ends during response to heat)) [direct assay: PMID 38711329]
- SSA2 (located in cytoplasm) [direct assay: PMID 8755907]
- SSA2 (located in cytosol) [direct assay: PMID 16806052]
- SSA2 (located in fungal-type cell wall) [direct assay: PMID 8755907]
- SSA2 (located in fungal-type vacuole membrane) [direct assay: PMID 10745074]
- SSA2 (located in mitochondrion) [high throughput direct assay: PMID 24769239]
- SSA2 (located in plasma membrane) [high throughput direct assay: PMID 16622836]